MNXR194112: 2-phospho-L-lactate transferase

Reaction: GMP (MNXM1101285) + oxidized 3PG-factor420-0 (MNXM1113168) + H(+) (MNXM1) = 3-[(R)-glyceryl]-diphospho-5'-guanosine (MNXM1113167) + 7,8-didemethyl-8-hydroxy-5-deazariboflavin (MNXM1364188)
Mass and charge balanced.
Compounds:
- GMP (MNXM1101285; chebi:58115), C10H12N5O8P, charge -2, SMILES NC1=NC2=C(N=CN2[C@@H]2O[C@H](COP(=O)([O-])[O-])[C@@H](O)[C@H]2O)C(=O)N1
- oxidized 3PG-factor420-0 (MNXM1113168; chebi:147312), C19H19N3O13P, charge -3, SMILES O=C1N=C2C(=CC3=CC=C(O)C=C3N2C[C@H](O)[C@H](O)[C@H](O)COP(=O)([O-])OC[C@@H](O)C(=O)[O-])C(=O)[N-]1
- H(+) (MNXM1; mnx:PROTON), H, charge 1, SMILES [H+]
- 3-[(R)-glyceryl]-diphospho-5'-guanosine (MNXM1113167; chebi:147306), C13H16N5O14P2, charge -3, SMILES NC1=NC2=C(N=CN2[C@@H]2O[C@H](COP(=O)([O-])OP(=O)([O-])OC[C@@H](O)C(=O)[O-])[C@@H](O)[C@H]2O)C(=O)N1
- 7,8-didemethyl-8-hydroxy-5-deazariboflavin (MNXM1364188; chebi:59904), C16H16N3O7, charge -1, SMILES O=C1N=C2C(=CC3=CC=C(O)C=C3N2C[C@H](O)[C@H](O)[C@H](O)CO)C(=O)[N-]1
EC numbers: 2.7.8.28 (2-phospho-L-lactate transferase)

The same reaction in each source database:
- MetaCyc RXN-21090: 3-(D-glyceryl)-diphospho-5'-guanosine + 7,8-didemethyl-8-hydroxy-5-deazariboflavin => oxidized 3PG-factor 420-0 + GMP + H+
- Rhea 63452: 3-[(R)-glyceryl]-diphospho-5'-guanosine + 7,8-didemethyl-8-hydroxy-5-deazariboflavin = oxidized 3PG-factor420-0 + GMP + H(+)
